Verruculogen (cpd21284) in ModelSEED biochemistry

formula C27H33N3O7, charge 0, mass 511.0; SMILES COc1ccc2c3c4n(c2c1)[C@@H](C=C(C)C)OOC(C)(C)C[C@@H]4N1C(=O)[C@@H]2CCCN2C(=O)[C@]1(O)[C@H]3O; InChIKey LRXYHMMJJCTUMY-GWXUGYLUSA-N

Synonyms: (5R,10S,10aR,14aS,15bS)-10,10a-dihydroxy-6-methoxy-2,2-dimethyl-5-(2-methylprop-1-en-1-yl)-1,10,10a,14,14a,15b-hexahydro-12H-3,4-dioxa-5a,11a,15a-triazacycloocta[1,2,3-lm]indeno[5,6-b]fluorene-11,15(2H,13H)-dione; TR 1; TR 1 toxin

KEGG C20045; MetaCyc CPD-15259; ChEBI 72765

Formed in:
- 2 O2 + 2-Oxoglutarate + AH2 + Fumitremorgin B <=> H2O + CO2 + Succinate + A + Verruculogen (rxn40242, EC 1.14.11.38)
- 2 O2 + 2-Oxoglutarate + Donor-H2 + Fumitremorgin B <=> H2O + CO2 + Succinate + Verruculogen + Acceptor (rxn48119, EC 1.14.11.38)
- 2 O2 + 2-Oxoglutarate + 2 H+ + Donor-H2 + Fumitremorgin B <=> H2O + CO2 + Succinate + Verruculogen + Sulfur-Acceptors (rxn50450)
- 2 O2 + 2-Oxoglutarate + L-Ascorbate + Fumitremorgin B <=> H2O + CO2 + Succinate + Verruculogen (rxn59867)
Consumed in:
- DMAPP + Verruculogen => PPi + Fumitremorgin A (rxn40169, EC 2.5.1.107)